One subsystem of OptFlux repository model iJK849, a genome-scale metabolic model of an organism that the file does not name: 1 reaction.

reaction | equation | compartment | EC | gene rule | PMID
Chrysolaminarin | udpglc + 13bdgn5 → chrys + UDP C9H11N2O12P2 | cytosol | - | - | -

Subsystem: Chrysolaminaran biosynthesis